A KEGG ortholog group

Pathways
- Oxidative phosphorylation (map00190)
- Metabolic pathways (map01100)

This ortholog is cytochrome c oxidase subunit 7.
KEGG ortholog K02269
Symbol: COX7

Genes in model organisms
- Saccharomyces cerevisiae (budding yeast): COX9, COX7
- Schizosaccharomyces pombe (fission yeast): cox7, cox9

Cross-references
- TC: 3.D.4.8

References
- Aggeler R and Capaldi RA. Yeast cytochrome c oxidase subunit VII is essential for assembly of an active enzyme. Cloning, sequencing, and characterization of the nuclear-encoded gene. J Biol Chem 265:16389-93 (1990) PMID:2168889
